The Human Immunodeficiency Virus Type 1 (HIV-1) Fusion Peptide (HIV-FP) Family (TC 1.G.16)
============================================================

Transporter Classification Database family. Class 1: Channels/Pores; subclass 1.G: Viral Fusion Pores.

The HIV-FP family consists of an N-terminal segment of the envelop protein, Env. Although the fusion peptide is only 20 aas in length with a single N-terminal TMS, the 68 aa peptide including this segment is 68 aas in length (Apellániz et al. 2014). Pfam/CDD calls this family the Ebola_HIV1-like HR1-HR2 Superfamily.

The caveolin-1 binding domains (CBD), referred to as CBD1 and CBD2, are highly conserved in the transmembrane envelope glycoproteins of various HIV-1 and HIV-2 isolates, respectively. However, HIV-1 neutralizing antibodies raised against the synthetic CBD1 peptide (SLEQIWNNMTWMQWDK) do not cross-react with the CBD2 peptide (SLTPDWNNMTWQEWER) and have no effect on HIV-2 infection. The CBD2 peptide is not immunogenic under similar immunization conditions as the CBD1 peptide, and the CBD1 but not the CBD2 peptide has the capacity to bind caveolin-1. Circular dichroism spectroscopy and fluorimetry analysis indicated that CBD1 but not CBD2 could adopt a defined secondary structure and form a complex with a peptide corresponding to the caveolin-1 scaffolding domain, which is the site of interaction of caveolin-1 (Benferhat et al. 2008). Also, CBD1 but not CBD2 binds cells and forms large aggregates at the plasma membrane by colocalizing with cytofacial caveolin-1. This is dependent on the lipid raft integrity of the membrane. Supporting the suggestion that the ability to penetrate into membranes is sustained by folding at the interface, CBD1 but not CBD2 has the capacity to insert into lipid monolayers, penetrate into artificial membranes and adopt a beta-sheet conformation in the presence of lipid vesicles (Benferhat et al. 2008).

gp41, a single-pass integral viral membrane protein, contains an ~ 170-residue ectodomain located outside the virus that mediates fusion and includes the fusion peptide (FP), the N-helix, loop, the C-helix, and the viral membrane-proximal external region (MPER). The virion initially has noncovalent complexes between three gp41 ectodomains and three gp120 proteins. A gp120 contains approximately 500 residues and functions to identify target T-cells and macrophages via binding to specific protein receptors of the target cell membrane. gp120 moves away from the gp41 ectodomain before the ectodomain binds to the target cell membrane to mediate membrane fusion. The secondary and tertiary structures of the ectodomain are different in the initial complex with gp120 and the final state without gp120. The ectodomain and TMS are sufficient for fusion of both neutral and anionic vesicles at neutral pH, which reflects the expected conditions of HIV/cell fusion (Liang et al. 2018). Fusion is enhanced by the fusion peptide, which may contacts the host membrane, and the MPER and TM, which respectively interfacially contact and traverse the HIV membrane. Initial contact with vesicles is made by protein trimers that are in a native oligomeric state that reflects the initial complex with gp120 and also is commonly observed for the ectodomain without gp120. Circular dichroism data support helical structures for the N-helix, C-helix, and MPER, and nonhelical structure for the FP and loop. Distributions of monomer, trimer, and hexamer states were observed by size-exclusion chromatography, with dependences on solubilizing detergent and construct. The data have been integrated into a working model of HIV/cell fusion that includes dissociation of the ectodomain into gp41 monomers followed by folding into hairpins that appose the two membranes, and subsequent fusion catalysis by trimers and hexamers of hairpins. The monomeric and oligomeric gp41 states may therefore satisfy dual requirements for HIV entry of membrane apposition and fusion (Liang et al. 2018).